Ldhb (MGI:MGI:96763)
Organism: Mus musculus
Type: Gene Ontology causal activity model

Annotated activities:
- Ldhb has L-lactate dehydrogenase (NAD+) activity [direct assay: PMID 1914521]
- Ldhb acts causally upstream of or within pyruvate fermentation to lactate [curator inference: PMID 1914521]
Other statements:
- L-lactate dehydrogenase (NAD+) activity
- Ldhb (located in mitochondrion) [high throughput direct assay: PMID 18614015]